Pathway figure: Two differing innervation-dependent mechanisms that inhibit myogenin
Paper: Accelerated Response of the myogenin Gene to Denervation in Mutant Mice Lacking Phosphorylation of Myogenin at Threonine 87. Chris S. Blagden, et al. Mol Cell Biol. 2004 Mar;24(5):1983-1989. PMC350570, F5

Caption: Model for two differing innervation-dependent mechanisms that inhibit myogenin. In innervated (Inn), electrically active muscle, the transient release of calcium from intracellular stores and/or the entry of extracellular calcium through voltage-activated channels increases the activity of PKC and CaMKII, resulting in the phosphorylation of Myg at T87, inhibiting Myg from binding E-boxes and activating myg transcription. Electrical activity stimulates a second inactivation pathway, which may inhibit transcription mediated by proteins that bind a MEF2 site and/or a MEF3 site in the myg regulatory region. This second inactivation pathway is rapidly lost following denervation (Den, 12 h), but myg transcription resumes only after sufficient Myg phosphorylated at T87 (Myg-T87-P) is dephosphorylated and/or adequate Myg is synthesized to activate myg transcription (Den, 24 h). In mygT87N/T87N mutant mice, once the second inactivation mechanism is no longer effective (Den, 12 h), the latent transcriptional potential of T87N myogenin is apparent and results in a premature increase in myg transcription.
